Pathway figure: Pathway activation after damage-associated molecular patterns (DAMPs) stimulation
Paper: Trauma-Induced Damage-Associated Molecular Patterns-Mediated Remote Organ Injury and Immunosuppression in the Acutely Ill Patient. Mickael Vourc’h, et al. Front Immunol. 2018;9:1330. PMC6013556, F1
Possible Homo sapiens genes, matched automatically to the figure's text: HMGB1, TLR4, CD14, MYD88, IRAK4, IRAK1

Caption: Pathway activation after damage-associated molecular patterns (DAMPs) stimulation. DAMPs are recognized by surface or endosomal TLRs and trigger either TRIF and NF-κB activation. TLR4, toll-like receptor 4; TIR, toll/interleukin-1 receptor; DNA, desoxyribonucleic acid; RNA, ribonucleic acid; IRF, interferon regulatory factor; TRIF, TIR domain-containing adaptor protein inducing interferon β; NF-κB, nuclear factor κB; NEMO, NF-κB essential modulator; IRAK, IL-1 receptor-associated kinase-4; MyD88, myeloid differentiation protein 88; RAGE, receptor for advanced glycation end products; HMGB1, high-mobility group box 1; HSP, heat-shock protein; IKK, Iκ-B kinase.
